A drug

## Properties
- Formula: C8H15NO3. HCl
- Exact mass: 209.0819
- Mol weight: 209.67

## Efficacy
- Antineoplastic, Chemoprotectant

Name of this drug: Tridolgosir hydrochloride (USAN)
KEGG drug D06227

## Comment
- Treatment of solid tumor cancers

## Cross-references
- CAS: 214462-68-7
- PubChem: 47207885
- LigandBox: D06227
